PEBP4 (phosphatidylethanolamine-binding protein 4)
Signalling relations curated in SPIKE. Organism: Homo sapiens.

- Interacts with: RAF1 (IP) [PMID 19197339]; AKT1 (IP) [PMID 19197339]